MNXR206262: reaction in the MetaNetX namespace

Reaction: 1-Docosatetraenoylglycerophosphocholine (Delta 7, 10, 13, 16), Sn1-Lpc (22:4) (MNXM1560710) [side 1] + H(+) (MNXM1) [side 2] + ADP (MNXM40333) [side 2] + phosphate (MNXM9) [side 2] = 1-Docosatetraenoylglycerophosphocholine (Delta 7, 10, 13, 16), Sn1-Lpc (22:4) (MNXM1560710) [side 2] + ATP (MNXM3) [side 2] + H2O (WATER) [side 2]
Mass and charge balanced. Transport between compartments.
Compounds:
- 1-Docosatetraenoylglycerophosphocholine (Delta 7, 10, 13, 16), Sn1-Lpc (22:4) (MNXM1560710; vmhM:pcholn224_hs), C30H55NO7P, charge 1, SMILES CCCCCC=CCC=CCC=CCC=CCCCCCC(=O)OCC(O)COP(=O)(O)OCC[N+](C)(C)C
- H(+) (MNXM1; mnx:PROTON), H, charge 1, SMILES [H+]
- ADP (MNXM40333; chebi:456216), C10H12N5O10P2, charge -3, SMILES NC1=NC=NC2=C1N=CN2[C@@H]1O[C@H](COP(=O)([O-])OP(=O)([O-])[O-])[C@@H](O)[C@H]1O
- phosphate (MNXM9; chebi:43474), HO4P, charge -2, SMILES [H]OP(=O)([O-])[O-]
- ATP (MNXM3; chebi:30616), C10H12N5O13P3, charge -4, SMILES NC1=NC=NC2=C1N=CN2[C@@H]1O[C@H](COP(=O)([O-])OP(=O)([O-])OP(=O)([O-])[O-])[C@@H](O)[C@H]1O
- H2O (WATER; mnx:WATER), H2O, charge 0, SMILES [H]O[H]

The same reaction in each source database:
- VMH PCHOLN224_HSABCt: Water [cytosol] + ATP [cytosol] + 1-Docosatetraenoylglycerophosphocholine (Delta 7, 10, 13, 16), Sn1-Lpc (22:4) [cytosol] => h [cytosol] + ADP [cytosol] + hydrogenphosphate [cytosol] + 1-Docosatetraenoylglycerophosphocholine (Delta 7, 10, 13, 16), Sn1-Lpc (22:4) [extracellular]
